Reaction: (2E)-dodecenoyl-CoA + H2O = (3S)-3-hydroxydodecanoyl-CoA
Mass and charge balanced.
Compounds:
- (2E)-dodecenoyl-CoA (MNXM1104661; chebi:57330), C33H52N7O17P3S, charge -4, SMILES CCCCCCCCC/C=C/C(=O)SCCNC(=O)CCNC(=O)[C@H](O)C(C)(C)COP(=O)([O-])OP(=O)([O-])OC[C@H]1O[C@@H](N2C=NC3=C2N=CN=C3N)[C@H](O)[C@@H]1OP(=O)([O-])[O-]
- H2O (WATER; mnx:WATER), H2O, charge 0, SMILES [H]O[H]
- (3S)-3-hydroxydodecanoyl-CoA (MNXM1104711; chebi:62558), C33H54N7O18P3S, charge -4, SMILES CCCCCCCCC[C@H](O)CC(=O)SCCNC(=O)CCNC(=O)[C@H](O)C(C)(C)COP(=O)([O-])OP(=O)([O-])OC[C@H]1O[C@@H](N2C=NC3=C2N=CN=C3N)[C@H](O)[C@@H]1OP(=O)([O-])[O-]

The same reaction in each source database:
- BiGG: Trans-Dodec-2-enoyl-CoA + H2O H2O = (S)-3-Hydroxydodecanoyl-CoA
- BiGG: H2O H2O + Trans-Dodec-2-enoyl-CoA = (S)-3-Hydroxydodecanoyl-CoA
- KEGG: (S)-3-Hydroxydodecanoyl-CoA <=> 2-trans-Dodecenoyl-CoA + H2O
- MetaCyc: (S)-3-hydroxydodecanoyl-CoA <=> (2E)-dodec-2-enoyl-CoA + H2O
- Rhea: (3S)-3-hydroxydodecanoyl-CoA = (2E)-dodecenoyl-CoA + H2O
- SABIO-RK: (S)-3-Hydroxydodecanoyl-CoA = H2O + 2-trans-Dodecenoyl-CoA
- ModelSEED: (S)-3-Hydroxydodecanoyl-CoA = H2O + (2E)-Dodecenoyl-CoA
- VMH: (S)-3-Hydroxydodecanoyl-CoA => Water + trans-Dodec-2-enoyl-CoA
- VMH: Water + trans-Dodec-2-enoyl-CoA => (S)-3-Hydroxydodecanoyl-CoA

Names: 3-hydroxyacyl-CoA dehydratase (3-hydroxydodecanoyl-CoA); Enoyl-CoA hydratase (C12:0); 3 hydroxyacyl CoA dehydratase 3 hydroxydodecanoyl CoA peroxisomal; (S)-3-hydroxydodecanoyl-CoA hydro-lyase; (S)-3-Hydroxydodecanoyl-CoA hydro-lyase; R04170; enoyl-CoA hydratase (C12:0); enoyl-coa hydratase (c12:0); 3-hydroxyacyl-CoA dehydratase (3-hydroxydodecanoyl-CoA), peroxisomal; ECOAH5p; R_ECOAH5m; enoyl-CoA hydratase; medium-chain-enoyl-CoA hydratase
EC numbers: 4.2.1.17 (enoyl-CoA hydratase); 4.2.1.74 (medium-chain-enoyl-CoA hydratase)
Source identifiers: BiGG ECOAH5, BiGG ECOAH5m, BiGG ECOAH5p, KEGG R04170, MetaCyc RXN-20675, Rhea 31075, SABIO-RK 3890, ModelSEED rxn02911, ModelSEED rxn19662, ModelSEED rxn34731, VMH ECOAH5, VMH r0660, VMH r0661
MetaNetX MNXR153439
